nuclear pore complex protein Nup93
KEGG ortholog K14309
Symbol: NUP93, NIC96

Pathways:
Nucleocytoplasmic transport (map03013)
Amyotrophic lateral sclerosis (map05014)

Diseases:
Nephrotic syndrome (H01657)

Functional classification:
KEGG Orthology (KO) > Brite Hierarchies > Protein families: genetic information processing > Messenger RNA biogenesis
Messenger RNA biogenesis > Eukaryotic type > mRNA surveillance and transport factors > Transport factors > Nuclear pore complex

Genes in model organisms:
Homo sapiens (human): NUP93
Mus musculus (house mouse): Nup93
Drosophila melanogaster (fruit fly): Nup93-1, Nup93-2
Caenorhabditis elegans (nematode): npp-13
Saccharomyces cerevisiae (budding yeast): NIC96
Arabidopsis thaliana (thale cress): AT2G41620, AT3G57350
Rattus norvegicus (rat): Nup93
Danio rerio (zebrafish): nup93
Schizosaccharomyces pombe (fission yeast): nup97
Oryza sativa japonica (Japanese rice): 4332834

Cross-references:
GO: 0017056
TC: 1.I.1.1

References:
Hawryluk-Gara LA et al. Vertebrate Nup53 interacts with the nuclear lamina and is required for the assembly of a Nup93-containing complex. Mol Biol Cell 16:2382-94 (2005) doi:10.1091/mbc.E04-10-0857
Braun DA et al. Mutations in nuclear pore genes NUP93, NUP205 and XPO5 cause steroid-resistant nephrotic syndrome. Nat Genet 48:457-65 (2016) doi:10.1038/ng.3512
